Proteasome
KEGG BRITE hierarchy ko03051

[Eukaryotic proteasome]
Core particles (20S proteasome)
  alpha type subunits
    K02730 PSMA6; 20S proteasome subunit alpha 1 [EC:3.4.25.1]
    K02726 PSMA2; 20S proteasome subunit alpha 2 [EC:3.4.25.1]
    K02728 PSMA4; 20S proteasome subunit alpha 3 [EC:3.4.25.1]
    K02731 PSMA7; 20S proteasome subunit alpha 4 [EC:3.4.25.1]
    K02729 PSMA5; 20S proteasome subunit alpha 5 [EC:3.4.25.1]
    K02725 PSMA1; 20S proteasome subunit alpha 6 [EC:3.4.25.1]
    K02727 PSMA3; 20S proteasome subunit alpha 7 [EC:3.4.25.1]
  beta type subunits
    K02738 PSMB6; 20S proteasome subunit beta 1 [EC:3.4.25.1]
    K02739 PSMB7; 20S proteasome subunit beta 2 [EC:3.4.25.1]
    K02735 PSMB3; 20S proteasome subunit beta 3 [EC:3.4.25.1]
    K02734 PSMB2; 20S proteasome subunit beta 4 [EC:3.4.25.1]
    K02737 PSMB5; 20S proteasome subunit beta 5 [EC:3.4.25.1]
    K02732 PSMB1; 20S proteasome subunit beta 6 [EC:3.4.25.1]
    K02736 PSMB4; 20S proteasome subunit beta 7 [EC:3.4.25.1]
    K02740 PSMB8, LMP7; 20S proteasome subunit beta 8 [EC:3.4.25.1]
    K02741 PSMB9, LMP2; 20S proteasome subunit beta 9 [EC:3.4.25.1]
    K02733 PSMB10, MECL1; 20S proteasome subunit beta 10 [EC:3.4.25.1]
    K11598 PSMB11; 20S proteasome subunit beta 11 [EC:3.4.25.1]
Regulatory particles
  PA700 (19S proteasome)
    ATPase subunits
      K03061 PSMC2, RPT1; 26S proteasome regulatory subunit T1
      K03062 PSMC1, RPT2; 26S proteasome regulatory subunit T2
      K03063 PSMC4, RPT3; 26S proteasome regulatory subunit T3
      K03064 PSMC6, RPT4; 26S proteasome regulatory subunit T4
      K03065 PSMC3, RPT5; 26S proteasome regulatory subunit T5
      K03066 PSMC5, RPT6; 26S proteasome regulatory subunit T6
    non-ATPase subunits
      K03028 PSMD2, RPN1; 26S proteasome regulatory subunit N1
      K03032 PSMD1, RPN2; 26S proteasome regulatory subunit N2
      K03033 PSMD3, RPN3; 26S proteasome regulatory subunit N3
      K06693 PSMD9, RPN4; 26S proteasome regulatory subunit N4
      K03035 PSMD12, RPN5; 26S proteasome regulatory subunit N5
      K03036 PSMD11, RPN6; 26S proteasome regulatory subunit N6
      K03037 PSMD6, RPN7; 26S proteasome regulatory subunit N7
      K03038 PSMD7, RPN8; 26S proteasome regulatory subunit N8
      K03039 PSMD13, RPN9; 26S proteasome regulatory subunit N9
      K03029 PSMD4, RPN10; 26S proteasome regulatory subunit N10
      K03030 PSMD14, RPN11, POH1; 26S proteasome regulatory subunit N11
      K03031 PSMD8, RPN12; 26S proteasome regulatory subunit N12
      K06691 RPN13; 26S proteasome regulatory subunit N13
      K10881 SHFM1, DSS1, RPN15; 26 proteasome complex subunit DSS1
      K06692 PSMD5; 26S proteasome non-ATPase regulatory subunit 5
      K06694 PSMD10; 26S proteasome non-ATPase regulatory subunit 10
  PA28 (11S REG)
    K06696 PSME1; proteasome activator subunit 1 (PA28 alpha)
    K06697 PSME2; proteasome activator subunit 2 (PA28 beta)
    K06698 PSME3; proteasome activator subunit 3 (PA28 gamma)
  PA200
    K06699 PSME4; proteasome activator subunit 4
  PI31
    K06700 PSMF1; proteasome inhibitor subunit 1 (PI31)
Assembling factors
  Assembling chaperones
    K11599 POMP, UMP1; proteasome maturation protein
    K11875 PSMG1, DSCR2, PAC1; proteasome assembly chaperone 1
    K11876 PSMG2, PAC2; proteasome assembly chaperone 2
    K11877 PSMG3, PAC3; proteasome assembly chaperone 3
    K11878 PSMG4, PAC4; proteasome assembly chaperone 4
    K11879 PBA1, POC1; proteasome chaperone 1
    K11880 ADD66, PBA2, POC2; proteasome chaperone 2
    K11881 IRC25, POC3; proteasome chaperone 3
    K11882 POC4; proteasome chaperone 4
  Other assembling factors
    K03250 EIF3E, INT6; translation initiation factor 3 subunit E
    K03283 HSPA1_6_8; heat shock 70kDa protein 1/6/8
    K26598 HSPA2; heat shock 70kDa protein 2
    K04079 HSP90A, htpG; molecular chaperone HtpG
    K04687 IFNG; interferon gamma
    K11883 NOB1; RNA-binding protein NOB1
    K11884 PNO1, DIM2; RNA-binding protein PNO1
Proteasome interacting proteins (PIPs)
  UBL-UBA shuttle proteins
    K10839 RAD23, HR23; UV excision repair protein RAD23
    K04523 UBQLN, DSK2; ubiquilin
    K22254 UBQLNL; ubiquilin-like protein
    K11885 DDI; DNA damage-inducible protein [EC:3.4.23.-]
    K29014 NUB1; NEDD8 ultimate buster 1
  Other PIPs
    K11886 ECM29; proteasome component ECM29
    K11887 PAAF1, RPN14; proteasomal ATPase-associated factor 1
    K03034 RPN4; protein RPN4
    K06695 PSMC3IP; 26S proteasome regulatory subunit, ATPase 3, interacting protein
    K28966 JKAMP; JNK1/MAPK8-associated membrane protein
    K29091 MIDN; midnolin
    K11888 CUT8, STS1; protein Cut8

[Prokaryotic proteasome]
Core particles (20S proteasome)
  K03432 psmA, prcA; proteasome alpha subunit [EC:3.4.25.1]
  K03433 psmB, prcB; proteasome beta subunit [EC:3.4.25.1]
Bacterial regulatory particles
  K13527 mpa; proteasome-associated ATPase
  K13571 pafA; proteasome accessory factor A [EC:6.3.1.19]
  K13572 pafB; proteasome accessory factor B
  K13573 pafC; proteasome accessory factor C
  K24033 pafBC; proteasome accessory factor BC
  K20814 dop; Pup amidohydrolase [EC:3.5.1.119]
Archaeal regulatory particles
  K03420 psmR; proteasome regulatory subunit
